# dUTP:cytidine 5'-phosphotransferase
KEGG reaction R02372

Equation:
dUTP + Cytidine <=> dUDP + CMP

Substrate-product pairs:
dUTP / dUDP (RC00002)
CMP / Cytidine (RC00017)

Pathways:
Pyrimidine metabolism (map00240)
Metabolic pathways (map01100)

Orthologs:
uridine kinase (udk, UCK, K00876): human UCKL1, UCK2, UCK1; budding yeast DAS2, URK1; Arabidopsis AT1G26190, UKL3, AT1G73980, UKL2, UKL5, UKL4, UK/UPRT1; E. coli udk
